# hsa-miR-6882-3p

Organism: Homo sapiens
Source: miRTarBase
Content: experimentally tested microRNA to target interactions; genes are those of the organism named

Weak evidence from HITS-CLIP, PMID 19536157 (7):
CYP27B1, DNAJC28, SNRNP25, PGK1, TTC33, POLA1, SLC39A11

Weak evidence from HITS-CLIP, PMID 23313552 (3):
- SLC2A1 (solute carrier family 2 member 1)
- TECPR2 (tectonin beta-propeller repeat containing 2)
- NUP210 (nucleoporin 210)

Weak evidence from HITS-CLIP, PMID 23706177 (1):
- SHH (sonic hedgehog signaling molecule)

Weak evidence from HITS-CLIP, PMID 23824327 (14):
AQP3, ELAVL3, FER, FOXP1, LRIF1, MYO1F, NCBP3, OSTM1, PCDHA4, PIGP, RASSF4, RCBTB1, SLC22A9, TMEM170A

Weak evidence from HITS-CLIP, PMID 24906430 (2):
- PDYN (prodynorphin)
- RAB7A (RAB7A, member RAS oncogene family)

Weak evidence from HITS-CLIP, PMID 27418678 (2):
- OLAH (oleoyl-ACP hydrolase)
- KLHL3 (kelch like family member 3)

Weak evidence from PAR-CLIP, PMID 20371350 (3):
- LSM4 (LSM4 homolog, U6 small nuclear RNA and mRNA degradation associated)
- RBL1 (RB transcriptional corepressor like 1)
- SRPK1 (SRSF protein kinase 1)

Weak evidence from PAR-CLIP, PMID 21572407 (2):
CDKN1A DDIT4

Weak evidence from PAR-CLIP, PMID 22012620 (3):
- DDX6 (DEAD-box helicase 6)
- DST (dystonin)
- RAB32 (RAB32, member RAS oncogene family)

Weak evidence from PAR-CLIP, PMID 22100165 (3):
PHKB ZNF488 ZNF646

Weak evidence from PAR-CLIP, PMID 23446348 (5):
- ARHGAP42 (Rho GTPase activating protein 42)
- HNRNPF (heterogeneous nuclear ribonucleoprotein F)
- NEK8 (NIMA related kinase 8)
- PALM2AKAP2 (PALM2 and AKAP2 fusion)
- TESK2 (testis associated actin remodelling kinase 2)

Weak evidence from PAR-CLIP, PMID 23592263 (7):
BRWD3, EFNA1, ABHD5, THSD4, IRAG1, SCD, KCTD15

Weak evidence from PAR-CLIP, PMID 23708386 (1):
ADAMTS8

Weak evidence from PAR-CLIP, PMID 26701625 (13):
- HIC2 (HIC ZBTB transcriptional repressor 2)
- KLHL21 (kelch like family member 21)
- LINC01556 (long independently transcribed non-coding RNA 1556)
- LMNB2 (lamin B2)
- MAP4 (microtubule associated protein 4)
- MLLT1 (MLLT1 super elongation complex subunit)
- NFIX (nuclear factor I X)
- PBX1 (PBX homeobox 1)
- RPL28 (ribosomal protein L28)
- SDHAF2 (succinate dehydrogenase complex assembly factor 2)
- SEPTIN9 (septin 9)
- SLC7A5 (solute carrier family 7 member 5)
- TEX261 (testis expressed 261)

Weak evidence from PAR-CLIP, PMID 27292025 (2):
- TBC1D28 (TBC1 domain family member 28)
- RAPGEF1 (Rap guanine nucleotide exchange factor 1)
